3-beta-D-Glucopyranuronosyloxy-5-methylisoxazole
KEGG compound C11107

Properties:
* Formula: C10H13NO8
* Exact mass: 275.0641
* Mol weight: 275.21

Cross-references:
* PubChem: 13289
* ChEBI: 1679
* NIKKAJI: J2.788.921B
